CCDC102B: innate immunity interactions
Curated in InnateDB. Organism: Homo sapiens.

ARL4D interacts with CCDC102B (physical association). two hybrid, PMID 25416956
BYSL interacts with CCDC102B (physical association). two hybrid, PMID 25416956